nLc8Cer (cpd21556) in ModelSEED biochemistry

KEGG G00069

Formed in:
- UDP-galactose + nLc7Cer <=> UDP + nLc8Cer (rxn39606)
Consumed in:
- GDP-L-fucose + nLc8Cer <=> GDP + (Gal)4(Glc)1(GlcNAc)3(LFuc)1(Cer)1 (rxn39596)